N-acetylneuraminate metabolism in Macaca mulatta (Rhesus macaque)

Class: Amino-sugar metabolism

Member: Cytidine monophosphate-N-acetylneuraminic acid hydroxylase, gene CMAH, UniProt Q9TUJ2, EC 1.14.18.2
  CMP-N-acetyl-beta-neuraminate + 2 Fe(II)-[cytochrome b5] + O2 + 2 H(+) = CMP-N-glycoloyl-beta-neuraminate + 2 Fe(III)-[cytochrome b5] + H2O [RHEA:16145]
  Cofactors: [2Fe-2S] cluster
  Location: Cytoplasm
